Enzyme: TRIM63
Organism: Homo sapiens
Modification: polyubiquitination
Protein name: E3 ubiquitin-protein ligase TRIM63

Substrates and sites (the sources may list a subunit or partner of the modifying enzyme):
PSMD4: Lys74 [SIGNOR; PMID 19240029]; Lys122 [SIGNOR; PMID 19240029]; Lys262 [SIGNOR; PMID 19240029]; Lys365 [SIGNOR; PMID 19240029]